Piezo2 (MGI:MGI:1918781)
Organism: Mus musculus
Type: Gene Ontology causal activity model

Annotated activities:
- PR:000050540 has mechanosensitive monoatomic cation channel activity [PMID 32142647]
- Piezo2 has mechanosensitive monoatomic cation channel activity [PMID 32142647]
- Piezo2 has mechanosensitive monoatomic ion channel activity [PMID 20813920]
- PR:000050540 acts causally upstream of or within monoatomic cation transport [PMID 32142647]
- Piezo2 acts causally upstream of or within regulation of membrane potential [PMID 20813920]
- Piezo2 acts causally upstream of or within monoatomic cation transport [PMID 32142647]
- Piezo2 has monoatomic cation channel activity [PMID 20813920]
Other statements:
- Piezo2 (located in plasma membrane) [PMID 20813920]